RIN1 (Ras and Rab interactor 1)
Signalling relations curated in SPIKE. Organism: Homo sapiens.

- Upstream: ABL2 activates (+) RIN1 by phosphorylation [Colicelli 2010, PMID 20841568] [Hu 2005, PMID 15886098]
- Downstream: RIN1 activates (+) ABL2 by physical interaction [Colicelli 2010, PMID 20841568] [Hu 2005, PMID 15886098]
- Downstream: RIN1 activates (+) ABL1 by physical interaction [Hu 2005, PMID 15886098] [Colicelli 2010, PMID 20841568]
- Interacts with: ABL1 (Y2H) [PMID 15886098, 17145710]; RAB5A (IP) [PMID 16189514]; ABL2 (Y2H) [PMID 15886098, 17145710]; YWHAE (IP) [PMID 9144171, 16189514]; YWHAZ (Y2H) [PMID 9144171]; YWHAB (IP) [PMID 9144171, 16189514]; ERBB3 [PMID 16273093]; RRAS2 (IP) [PMID 16189514]; HRAS (Y2H) [PMID 15886098, 17145710]; ERBB2 [PMID 16273093]